A compound

[Properties]
* Formula: C8H23N5
* Exact mass: 189.1953
* Mol weight: 189.30

This compound is Tetraethylenepentamine.
KEGG compound C14690
Also called: 1,11-Diamino-3,6,9-triazaundecane

[Cross-references]
* CAS: 112-57-2
* PubChem: 17395689
* ChEBI: 49798
* PDB-CCD: PAW[PDBj]
* NIKKAJI: J5.129B
